Reaction: UDP-D-glucose + D-Xylulose <-> UDP + alpha-D-Glucopyranosyl-alpha-D-xylulofuranoside (SABIO-RK)

Solanum tuberosum: sucrose synthase (EC 2.4.1.13).
  - UDP-D-glucose + D-Xylulose => alpha-D-Glucopyranosyl-alpha-D-xylulofuranoside + UDP; rate law Michaelis-Menten; recombinant; pH 8, 30 °C; concentration(UDP-D-glucose) 0.001 M, Vmax 1.017e-05 katal g^-1, kcat/Km(D-Xylulose) 20 M^-1 s^-1, Km(D-Xylulose) 0.2443 M, kcat 4 s^-1